GroES protein 10 kD chaperonin (groES, PA4386); also called mopB

Organism: Pseudomonas aeruginosa PAO1
Location: Cytoplasmic
General function: protein folding
Specific function: ATP binding

Gene Ontology
Component: cytoplasm
Function: ATP binding
Process: protein folding